2,3,7,8-tetrachlorodibenzofuran
Mus musculus, Comparative Toxicogenomics Database, MeSH C014211

2,3,7,8-tetrachlorodibenzofuran affects the expression of mRNA:
- Aarsd1, Ablim3, Acot1, Acot4, Acot8, Acta2, Actn4, Adcy9, Aldh16a1, Apba3, Apbb2, Apol9a, Aprt, Araf, Arl6ip1, Atp6v1e1, Bcar1, Brd2, Btf3, Bud31, Ca8, Ccn2, Ccnl2, Ccs, Cdk6, Cebpb, Ces2b, Cetn2, Chad, Chsy1, Col1a1, Col5a1, Comt, Coq2, Coq4, Coro7, Csnk2b, Cyb5rl, Daglb, Dazap1, Dcxr, Ddx39b, Ddx56, Diablo, Dnlz, Dph7, Dpp4, Ears2, Eif2s2, Eif2s3x, Eif3g, Eif4e2, Eif5a, Elovl5, Emc8, Enpp2, Entpd5, Epha2, Ephx1, Epn1, Erlin2, F2r, Fam167b, Flot1, Fyb1, Gclc, Glrx5, Gmnn, Gpr146, Grpel2, Gsr, Gsta2, Gstm1, Gstm2, Gstt2, Gtf3a, Gtf3c1, H6pd, Hadh, Hadhb, Hars1, Hdac10, Hdlbp, Hexa, Hmga1, Hsd17b2, Htatip2, Insl6, Ipo11, Ipo4, Iqcg, Itgb3bp, Itih5, Kdsr, Klhdc3, Lcor, Limd2, Mfge8, Mfsd1, Mgrn1, Mlh1, Mlkl, Mlst8, Mospd1, Mroh2a, Mrps11, Mtif3, Naa10, Nucleolin, Ndc1, Ndrg1, Ndufaf1, Neurl2, Nlrp12, Nhp2, Nr1i3, Or14j3, Paqr9, Pdap1, Pdzrn3, Pebp1, Pgap6, Phactr2, Phb1, Pin1, Pkig, Plcg1, Plpp3, Pmm1, Polr2c, Polr2f, Prpf6, Ptgr1, Pwwp4b, Rbm3, Rcor1, Rexo2, Rnf14, Rnpepl1, Rpa1, Rpl29, Rpl31, Rpl7, S1pr3, Scgb3a2, Serpina6, Setd1a, Sft2d3, Shroom1, Slc16a7 (PMID 20702594)
- Slc22a29, Slc25a28, Slc35b2, Slc39a13, Slc46a3, Snrnp40, Srxn1, Ssr2, Stimate, Sult5a1, Taf10, Tars2, Tbcd, Thnsl2, Timm22, Tm4sf4, Tm9sf1, Tmem11, Tmem219, Tnfaip8l1, Tnfrsf1b, Tns1, Tor1a, Trmu, Tyw1, Ugt2b35, Zfp511, Zmpste24, Znhit1, Znhit2, Znrd2 (PMID 20702594)
- Abcc3, Abhd6, Acot7, Acot9, Akap10, Aloxe3, Amn, Amot, Anxa4, Ap1s1, Asns, Atad1, Bcl6b, Ca3, Cbr3, Ccnd3, Cd36, Cd3d, Cdkn1a, Cetn4, Cfb, Cfd, Chdh, Csnk2a1, Csrp1, Ctsl, Cyp1a1, Cyp4a14, Dclk1, Dcps, Dhrs3, Dnajb11, Dynll1, Dysf, Emc3, Emilin3, Fgfrl1, Fzd7, Gadd45b, Gck, Gfap, Gkap1, Gldc, Glo1, Got1, Gsta1, Gstp1, Gtf2i, H2-Aa, H2-Ab1, H2bc22, H2-Eb1, Hal, Hcn3, Hif1a, Hmox1, Hp, Ints9, Itih3, Josd1, Kcmf1, Kctd7, Kif21a, Kpna6, Lmo7, Lrrc39, Lrrc59, Maged2, Mak16, Mapkapk5, Mat2b, Mef2d, Mkrn1, Mrpl37, Mrps24, Myoz2, Ndufb2, Notch1, Nqo1, Pck1, Pepd, Pomgnt1, Ppan, Prmt8, Prss2, Rgs9, Rnpep, Scpep1, Serpinb6a, Slc27a2, Slc29a2, Slc66a2, Slpi, Smyd1, Snrnp200, Socs2, Sptbn1, Tbcel, Timm23, Tiparp, Tk1, Tkfc, Tnfaip2, Tns2, Tor3a, Tubb4b, Txnl4a, Ubfd1, Ugdh, Unc13c, Uvrag, Wap, Ypel1, Zfp94 (PMID 18343893)

2,3,7,8-tetrachlorodibenzofuran results in increased expression of mRNA:
- Abcc3, Cyp2e1, Cyp7a1, Cyp7b1, Ffar2, Ffar3, Il10, Il1b, Lcn2, Saa1, Saa3, Slc27a5, Slc6a6, Tnf (PMID 25768209)
- Asah1, Cers2, Cers6, Dgat1, Dgat2, Smpd1, Smpd2, Smpd3, Smpd4, Sptlc1, Sptlc2, Srebf1 (PMID 34097992)
- Cyp1a1, Cyp1a2, Notch1, Nqo1, Tiparp (PMID 20702594)
- Acaca, Cd36, Cpt1a (PMID 39140734)
- Slc22a7 (PMID 24713691)

2,3,7,8-tetrachlorodibenzofuran results in decreased expression of mRNA:
- Abcb1b, Abcb4, Abcc2, Crip2, Dio1, Ifng, Il1b, Il6, Slco1b2, Tnf, Ttr, Ugt1a1, Ugt1a6a (PMID 24713691)
- Cdo1, Csad, Fgf15, G6pc1, Gck, Myo5b, Nr0b2, Nr1h4, Pck1, Ptprh, Slc10a2, Slc2a2 (PMID 25768209)
- Ffar2, Ffar3, Glp1r, Gpr119, Pyy (PMID 39140734)
- Hamp, Hamp2 (PMID 28213091)

2,3,7,8-tetrachlorodibenzofuran results in increased expression of protein:
- Cyp7a1, Lcn2 (PMID 25768209)

2,3,7,8-tetrachlorodibenzofuran analog results in increased activity of protein:
- Ahr (PMID 28669845)

2,3,7,8-tetrachlorodibenzofuran binds to protein:
- Ahr (PMID 15001395)

2,3,7,8-tetrachlorodibenzofuran results in increased activity of protein:
- Ahr (PMID 20435555)

Interactions in context:
- 2,3,7,8-tetrachlorodibenzofuran binds to and affects the activity of AHR protein (PMID 2848187)
- [2,3,7,8-tetrachlorodibenzofuran co-treated with 3,4,5,3',4'-pentachlorobiphenyl] results in increased activity of AHR protein (PMID 20435555)
- 2,3,7,8-tetrachlorodibenzofuran promotes the reaction [AHR protein binds to CYP1A1 promoter] (PMID 34097992)
- 2,3,7,8-tetrachlorodibenzofuran promotes the reaction [AHR protein binds to SPTLC2 promoter] (PMID 34097992)
- AHR gene mutant form inhibits the reaction [2,3,7,8-tetrachlorodibenzofuran results in increased expression of CERS2 mRNA] (PMID 34097992)
- AHR gene mutant form inhibits the reaction [2,3,7,8-tetrachlorodibenzofuran results in increased expression of CERS6 mRNA] (PMID 34097992)
- AHR gene mutant form inhibits the reaction [2,3,7,8-tetrachlorodibenzofuran results in increased expression of CYP1A1 mRNA] (PMID 34097992)
- AHR gene mutant form inhibits the reaction [2,3,7,8-tetrachlorodibenzofuran results in increased expression of DGAT1 mRNA] (PMID 34097992)
- AHR gene mutant form inhibits the reaction [2,3,7,8-tetrachlorodibenzofuran results in increased expression of DGAT2 mRNA] (PMID 34097992)
- AHR gene mutant form inhibits the reaction [2,3,7,8-tetrachlorodibenzofuran results in increased expression of SMPD1 mRNA] (PMID 34097992)
- AHR gene mutant form inhibits the reaction [2,3,7,8-tetrachlorodibenzofuran results in increased expression of SMPD2 mRNA] (PMID 34097992)
- AHR gene mutant form inhibits the reaction [2,3,7,8-tetrachlorodibenzofuran results in increased expression of SMPD3 mRNA] (PMID 34097992)
- AHR gene mutant form inhibits the reaction [2,3,7,8-tetrachlorodibenzofuran results in increased expression of SMPD4 mRNA] (PMID 34097992)
- AHR gene mutant form inhibits the reaction [2,3,7,8-tetrachlorodibenzofuran results in increased expression of SPTLC1 mRNA] (PMID 34097992)
- AHR gene mutant form inhibits the reaction [2,3,7,8-tetrachlorodibenzofuran results in increased expression of SPTLC2 mRNA] (PMID 34097992)
- AHR gene mutant form inhibits the reaction [2,3,7,8-tetrachlorodibenzofuran results in increased expression of SREBF1 mRNA] (PMID 34097992)
- AHR protein affects the reaction [2,3,7,8-tetrachlorodibenzofuran results in increased expression of CYP1A1 mRNA] (PMID 39140734)
- AHR protein affects the reaction [2,3,7,8-tetrachlorodibenzofuran results in increased expression of CYP1A2 mRNA] (PMID 39140734)
- AHR protein polymorphism affects the susceptibility to 2,3,7,8-tetrachlorodibenzofuran (PMID 25224401)
- AHR protein promotes the reaction [2,3,7,8-tetrachlorodibenzofuran results in decreased expression of FGF15 mRNA] (PMID 25768209)
- AHR protein promotes the reaction [2,3,7,8-tetrachlorodibenzofuran results in decreased expression of NR0B2 mRNA] (PMID 25768209)
- AHR protein promotes the reaction [2,3,7,8-tetrachlorodibenzofuran results in decreased expression of NR1H4 mRNA] (PMID 25768209)
- AHR protein promotes the reaction [2,3,7,8-tetrachlorodibenzofuran results in increased expression of CYP1A1 mRNA] (PMID 25768209)
- AHR protein promotes the reaction [2,3,7,8-tetrachlorodibenzofuran results in increased expression of CYP1A2 mRNA] (PMID 25768209)
- AHR protein promotes the reaction [2,3,7,8-tetrachlorodibenzofuran results in increased expression of IL1B mRNA] (PMID 25768209)
- AHR protein promotes the reaction [2,3,7,8-tetrachlorodibenzofuran results in increased expression of LCN2 mRNA] (PMID 25768209)
- AHR protein promotes the reaction [2,3,7,8-tetrachlorodibenzofuran results in increased expression of TNF mRNA] (PMID 25768209)
- AHR protein results in increased susceptibility to 2,3,7,8-tetrachlorodibenzofuran (PMID 25768209)

Effects on cell and tissue processes:
- 2,3,7,8-tetrachlorodibenzofuran results in increased bile acid metabolic process, in Liver (PMID 25768209)
- 2,3,7,8-tetrachlorodibenzofuran results in increased bile acid metabolic process, in Jejunum (PMID 25768209)
- 2,3,7,8-tetrachlorodibenzofuran results in increased bile acid metabolic process, in Cecum (PMID 25768209)
- [2,3,7,8-tetrachlorodibenzofuran results in increased bile acid metabolic process] which results in increased abundance of Bile Acids and Salts, in Liver (PMID 25768209)
- [2,3,7,8-tetrachlorodibenzofuran results in increased bile acid metabolic process] which results in increased abundance of Bile Acids and Salts, in Cecum (PMID 25768209)
- [2,3,7,8-tetrachlorodibenzofuran results in increased bile acid metabolic process] which results in increased abundance of Bile Acids and Salts, in Feces (PMID 25768209)
- [2,3,7,8-tetrachlorodibenzofuran results in increased bile acid metabolic process] which results in increased abundance of Chenodeoxycholic Acid, in Liver (PMID 25768209)
- [2,3,7,8-tetrachlorodibenzofuran results in increased bile acid metabolic process] which results in increased abundance of Deoxycholic Acid, in Intestine, Small (PMID 25768209)
- [2,3,7,8-tetrachlorodibenzofuran results in increased bile acid metabolic process] which results in increased abundance of Glycocholic Acid, in Intestine, Small (PMID 25768209)
- [2,3,7,8-tetrachlorodibenzofuran results in increased bile acid metabolic process] which results in increased abundance of Lithocholic Acid, in Intestine, Small (PMID 25768209)
- [2,3,7,8-tetrachlorodibenzofuran results in increased bile acid metabolic process] which results in increased abundance of Lithocholic Acid, in Cecum (PMID 25768209)
- [2,3,7,8-tetrachlorodibenzofuran results in increased bile acid metabolic process] which results in increased abundance of Taurochenodeoxycholic Acid, in Intestine, Small (PMID 25768209)
- [2,3,7,8-tetrachlorodibenzofuran results in increased bile acid metabolic process] which results in increased abundance of Taurolithocholic Acid, in Liver (PMID 25768209)
- [2,3,7,8-tetrachlorodibenzofuran results in increased bile acid metabolic process] which results in increased abundance of Taurolithocholic Acid, in Feces (PMID 25768209)
- [2,3,7,8-tetrachlorodibenzofuran results in increased bile acid metabolic process] which results in increased abundance of tauromuricholic acid, in Intestine, Small (PMID 25768209)
- AHR protein promotes the reaction [2,3,7,8-tetrachlorodibenzofuran results in increased bile acid metabolic process], in Liver (PMID 25768209)
- AHR protein promotes the reaction [2,3,7,8-tetrachlorodibenzofuran results in increased bile acid metabolic process], in Jejunum (PMID 25768209)
- AHR protein promotes the reaction [2,3,7,8-tetrachlorodibenzofuran results in increased bile acid metabolic process], in Cecum (PMID 25768209)
- 2,3,7,8-tetrachlorodibenzofuran affects carbohydrate metabolic process, in Liver (PMID 39140734)
- [2,3,7,8-tetrachlorodibenzofuran affects carbohydrate metabolic process] which results in increased abundance of Uridine Diphosphate Glucose, in Liver (PMID 39140734)
- 2,3,7,8-tetrachlorodibenzofuran results in increased fat cell proliferation, in Epididymis, Adipose Tissue, White (PMID 39140734)
- 2,3,7,8-tetrachlorodibenzofuran affects fatty acid metabolic process, in Liver (PMID 39140734)
- [2,3,7,8-tetrachlorodibenzofuran affects fatty acid metabolic process] which results in increased abundance of Fatty Acids, in Liver (PMID 39140734)
- [2,3,7,8-tetrachlorodibenzofuran affects fatty acid metabolic process] which results in increased abundance of Fatty Acids, Monounsaturated, in Liver (PMID 39140734)
- [2,3,7,8-tetrachlorodibenzofuran affects fatty acid metabolic process] which results in increased abundance of Fatty Acids, Unsaturated, in Liver (PMID 39140734)
- AHR protein affects the reaction [[2,3,7,8-tetrachlorodibenzofuran affects fatty acid metabolic process] which results in increased abundance of Fatty Acids], in Liver (PMID 39140734)
- AHR protein affects the reaction [[2,3,7,8-tetrachlorodibenzofuran affects fatty acid metabolic process] which results in increased abundance of Fatty Acids, Monounsaturated], in Liver (PMID 39140734)
- AHR protein affects the reaction [[2,3,7,8-tetrachlorodibenzofuran affects fatty acid metabolic process] which results in increased abundance of Fatty Acids, Unsaturated], in Liver (PMID 39140734)
- 2,3,7,8-tetrachlorodibenzofuran results in decreased glucose homeostasis, in Liver (PMID 25768209)
- [2,3,7,8-tetrachlorodibenzofuran results in decreased glucose homeostasis] which results in increased abundance of Glucose, in Liver (PMID 25768209)
- AHR protein promotes the reaction [2,3,7,8-tetrachlorodibenzofuran results in decreased glucose homeostasis], in Liver (PMID 25768209)
- AHR protein promotes the reaction [[2,3,7,8-tetrachlorodibenzofuran results in decreased glucose homeostasis] which results in increased abundance of Glucose], in Liver (PMID 25768209)
- 2,3,7,8-tetrachlorodibenzofuran affects glutathione metabolic process, in Liver (PMID 39140734)
- [2,3,7,8-tetrachlorodibenzofuran affects glutathione metabolic process] which results in increased abundance of Glutathione Disulfide, in Liver (PMID 39140734)
- 2,3,7,8-tetrachlorodibenzofuran results in decreased immunoglobulin production involved in immunoglobulin-mediated immune response, in Serum (PMID 24713691)
- 2,3,7,8-tetrachlorodibenzofuran results in decreased intracellular bile acid receptor signaling pathway, in Liver (PMID 25768209)
- AHR protein promotes the reaction [2,3,7,8-tetrachlorodibenzofuran results in decreased intracellular bile acid receptor signaling pathway], in Liver (PMID 25768209)
- 2,3,7,8-tetrachlorodibenzofuran affects lipid metabolic process, in Liver (PMID 39140734)
- [2,3,7,8-tetrachlorodibenzofuran affects lipid metabolic process] which results in increased abundance of Cholesterol, in Liver (PMID 39140734)
- [2,3,7,8-tetrachlorodibenzofuran affects lipid metabolic process] which results in increased abundance of Cholesterol Esters, in Liver (PMID 39140734)
- [2,3,7,8-tetrachlorodibenzofuran affects lipid metabolic process] which results in increased abundance of Phosphatidylcholines, in Liver (PMID 39140734)
- [2,3,7,8-tetrachlorodibenzofuran affects lipid metabolic process] which results in increased abundance of phosphatidylethanolamine, in Liver (PMID 39140734)
- AHR protein affects the reaction [[2,3,7,8-tetrachlorodibenzofuran affects lipid metabolic process] which results in increased abundance of Cholesterol], in Liver (PMID 39140734)
- AHR protein affects the reaction [[2,3,7,8-tetrachlorodibenzofuran affects lipid metabolic process] which results in increased abundance of Cholesterol Esters], in Liver (PMID 39140734)
- AHR protein affects the reaction [[2,3,7,8-tetrachlorodibenzofuran affects lipid metabolic process] which results in increased abundance of phosphatidylethanolamine], in Liver (PMID 39140734)
- 2,3,7,8-tetrachlorodibenzofuran affects modulation by symbiont of host process, in Intestines (PMID 25768209)
- [2,3,7,8-tetrachlorodibenzofuran affects modulation by symbiont of host process] which results in decreased abundance of Glucose, in Feces (PMID 25768209)
- [2,3,7,8-tetrachlorodibenzofuran affects modulation by symbiont of host process] which results in decreased abundance of Oligosaccharides, in Feces (PMID 25768209)
- [2,3,7,8-tetrachlorodibenzofuran affects modulation by symbiont of host process] which results in increased abundance of Butyric Acid, in Feces (PMID 25768209)
- [2,3,7,8-tetrachlorodibenzofuran affects modulation by symbiont of host process] which results in increased abundance of propionic acid, in Feces (PMID 25768209)
- AHR protein promotes the reaction [2,3,7,8-tetrachlorodibenzofuran affects modulation by symbiont of host process], in Intestines (PMID 25768209)
- AHR protein promotes the reaction [[2,3,7,8-tetrachlorodibenzofuran affects modulation by symbiont of host process] which results in decreased abundance of Oligosaccharides], in Feces (PMID 25768209)
- AHR protein promotes the reaction [[2,3,7,8-tetrachlorodibenzofuran affects modulation by symbiont of host process] which results in increased abundance of Butyric Acid], in Feces (PMID 25768209)
- AHR protein promotes the reaction [[2,3,7,8-tetrachlorodibenzofuran affects modulation by symbiont of host process] which results in increased abundance of propionic acid], in Feces (PMID 25768209)
- [2,3,7,8-tetrachlorodibenzofuran results in increased positive regulation of phospholipase activity] which results in increased neutral sphingomyelin phosphodiesterase activity, in Liver (PMID 34097992)
- 2,3,7,8-tetrachlorodibenzofuran results in increased positive regulation of ceramide biosynthetic process, in Liver (PMID 34097992)
- [2,3,7,8-tetrachlorodibenzofuran results in increased positive regulation of ceramide biosynthetic process] which results in increased abundance of 2-octadecanoylamino-1,3-dihydroxy-octadecene-4, in Liver (PMID 34097992)
- [2,3,7,8-tetrachlorodibenzofuran results in increased positive regulation of ceramide biosynthetic process] which results in increased abundance of N-palmitoylsphingosine, in Liver (PMID 34097992)
- [2,3,7,8-tetrachlorodibenzofuran results in increased positive regulation of ceramide biosynthetic process] which results in increased abundance of Sphingosine analog, in Liver (PMID 34097992)
- AHR gene mutant form inhibits the reaction [2,3,7,8-tetrachlorodibenzofuran results in increased positive regulation of ceramide biosynthetic process], in Liver (PMID 34097992)
- AHR gene mutant form inhibits the reaction [[2,3,7,8-tetrachlorodibenzofuran results in increased positive regulation of ceramide biosynthetic process] which results in increased abundance of 2-octadecanoylamino-1,3-dihydroxy-octadecene-4], in Liver (PMID 34097992)
- AHR gene mutant form inhibits the reaction [[2,3,7,8-tetrachlorodibenzofuran results in increased positive regulation of ceramide biosynthetic process] which results in increased abundance of N-palmitoylsphingosine], in Liver (PMID 34097992)
- AHR gene mutant form inhibits the reaction [[2,3,7,8-tetrachlorodibenzofuran results in increased positive regulation of ceramide biosynthetic process] which results in increased abundance of Sphingosine analog], in Liver (PMID 34097992)
- 2,3,7,8-tetrachlorodibenzofuran results in increased positive regulation of lipid biosynthetic process, in Liver (PMID 25768209)
- [2,3,7,8-tetrachlorodibenzofuran results in increased positive regulation of lipid biosynthetic process] which results in increased abundance of Fatty Acids, Unsaturated, in Liver (PMID 25768209)
- AHR protein promotes the reaction [2,3,7,8-tetrachlorodibenzofuran results in increased positive regulation of lipid biosynthetic process], in Liver (PMID 25768209)
- AHR protein promotes the reaction [[2,3,7,8-tetrachlorodibenzofuran results in increased positive regulation of lipid biosynthetic process] which results in increased abundance of Fatty Acids, Unsaturated], in Liver (PMID 25768209)
- 2,3,7,8-tetrachlorodibenzofuran results in increased positive regulation of phospholipase activity, in Liver (PMID 34097992)
- 2,3,7,8-tetrachlorodibenzofuran results in increased positive regulation of triglyceride biosynthetic process, in Liver (PMID 34097992)
- AHR gene mutant form inhibits the reaction [2,3,7,8-tetrachlorodibenzofuran results in increased positive regulation of triglyceride biosynthetic process], in Liver (PMID 34097992)
- 2,3,7,8-tetrachlorodibenzofuran affects regulation of development of symbiont in host, in Intestines (PMID 25768209)
- AHR protein promotes the reaction [2,3,7,8-tetrachlorodibenzofuran affects regulation of development of symbiont in host], in Intestines (PMID 25768209)
- 2,3,7,8-tetrachlorodibenzofuran affects regulation of gluconeogenesis, in Liver (PMID 25768209)
- AHR protein promotes the reaction [2,3,7,8-tetrachlorodibenzofuran affects regulation of gluconeogenesis], in Liver (PMID 25768209)
- 2,3,7,8-tetrachlorodibenzofuran affects regulation of glycogen catabolic process, in Liver (PMID 25768209)
- AHR protein promotes the reaction [2,3,7,8-tetrachlorodibenzofuran affects regulation of glycogen catabolic process], in Liver (PMID 25768209)
- 2,3,7,8-tetrachlorodibenzofuran affects short-chain fatty acid metabolic process, in Cecum (PMID 39140734)
- [2,3,7,8-tetrachlorodibenzofuran affects short-chain fatty acid metabolic process] which results in decreased abundance of Acetates, in Cecum (PMID 39140734)
- [2,3,7,8-tetrachlorodibenzofuran affects short-chain fatty acid metabolic process] which results in decreased abundance of Butyrates, in Cecum (PMID 39140734)
- 2,3,7,8-tetrachlorodibenzofuran affects triglyceride metabolic process, in Liver (PMID 39140734)
- [2,3,7,8-tetrachlorodibenzofuran affects triglyceride metabolic process] which results in increased abundance of Triglycerides, in Liver (PMID 39140734)
- AHR protein affects the reaction [[2,3,7,8-tetrachlorodibenzofuran affects triglyceride metabolic process] which results in increased abundance of Triglycerides], in Liver (PMID 39140734)
- 2,3,7,8-tetrachlorodibenzofuran affects tryptophan metabolic process, in Cecum (PMID 39140734)
- [2,3,7,8-tetrachlorodibenzofuran affects tryptophan metabolic process] which results in decreased abundance of indole-3-lactic acid, in Cecum (PMID 39140734)
